MSN4 regulon (part 2 of 2)
Saccharomyces cerevisiae S288c, YEASTRACT+

Systematic name: YKL062W
Product: stress-responsive transcriptional activator MSN4
Targets: 2481 genes: 1260 with DNA binding evidence, 1619 with expression evidence, 398 with both
Sign: positive means that the factor raises the gene's expression

Microarray analysis - wt vs TF mutant (indirect evidence; Weiner 2012, PMID 22912562). Strain S288c. Condition: Diamide exposure-15min. Genes positively regulated (1):
HSP12

Microarray analysis - wt vs TF mutant (indirect evidence; Weiner 2012, PMID 22912562). Strain S288c. Condition: Diamide exposure-90min. Genes negatively regulated (2):
PRM1, AGA1

RT-PCR - wt vs TF mutant (indirect evidence; Bontron 2013, PMID 23273919). Strain S288c. Condition: Rapamycin treatment. Genes positively regulated (1):
RTN2

Northern blot - wt vs TF mutant (indirect evidence; Martínez-Montañés 2013, PMID 23435728). Strain S288c. Condition: 0,4M NaCl. Genes positively regulated (1):
YHR140W

Northern blot - wt vs TF mutant (indirect evidence; Zhang 2013, PMID 23697803). Strain S288c. Condition: Rapamycin and/or MG132 induced transcription of SSA3. Genes positively regulated (1):
SSA3

Northern blot - wt vs TF mutant (indirect evidence; Zhang 2013, PMID 23697803). Strain S288c. Condition: Rapamycin and/or MG132 induced transcription of HSP26. Genes positively regulated (1):
HSP26

RT-PCR - wt vs TF mutant (indirect evidence; Chakrabarti 2013, PMID 23858058). Strain S288c. Condition: Rapamycin treatment. Genes positively regulated (1):
TGL4

Western blot - wt vs TF mutant (indirect evidence; Sarkar 2014, PMID 24968058). Strain S288c. Condition: 200 ng/mL rapamycin. Genes positively regulated (1):
HSP26

RT-PCR - wt vs TF mutant (indirect evidence; Yi 2015, PMID 26188548). Strain S288c. Condition: Phosphate depleted medium. Genes positively regulated (1):
UGP1

GFP - wt vs TF mutant (indirect evidence; Gutin 2015, PMID 26446933). Strain S288c. Condition: Log phase. Genes positively regulated (1):
HSP12

RT-PCR - wt vs TF mutant (indirect evidence; Umekawa 2016, PMID 26947009). Strain S288c. Condition: Rapamycin treatment. Genes positively regulated (1):
AMS1

GFP - wt vs TF mutant (indirect evidence; Yan 2016, PMID 27010670). Strain S288c. Condition: Heat-shock. Genes positively regulated (1):
PFK26

lacZ - wt vs TF mutant (indirect evidence; Natkańska 2017, PMID 27984092). Strain S288c. Condition: diauxic shift. Genes positively regulated (1):
HSP31

RT-PCR - wt vs TF mutant (indirect evidence; Rajvanshi 2017, PMID 28924051). Strain BY4741. Condition: 2% or 6% glucose, stationary phase. Genes positively regulated (5):
POX1, POT1, FOX2, ECI1, SPS19

lacZ - wt vs TF mutant (indirect evidence; Yamaguchi 2018, PMID 29215176). Strain BY4741. Condition: complete synthetic medium lacking uracil at 30.C. Genes regulated, sign not stated (1):
AUR1

Northern blot - wt vs TF mutant (indirect evidence; Nakazawa 2018, PMID 29607878). Strain MCY3605. Condition: H2O2 stress. Genes regulated, sign not stated (1):
CTT1

Northern blot - wt vs TF mutant (indirect evidence; Nakazawa 2018, PMID 29607878). Strain Shirakami kodama yeast (S. cerevisiae) IB1306 MATalpha ho. Condition: Cells grown in supplemented synthetic medium (SD, 0.67% yeast nitrogen base without amino acids, 2% glucose, and a supplement with amino acids). Genes positively regulated (1):
CTT1

Northern blot - wt vs TF mutant (indirect evidence; Nakazawa 2018, PMID 29607878). Strain Shirakami kodama yeast (S. cerevisiae) IB1306 MATalpha ho. Condition: Cells grown in supplemented synthetic medium (SD, 0.67% yeast nitrogen base without amino acids, 2% glucose, and a supplement with amino acids) treated with 0.3 mM H2O2 for 30 min at 30 .C (oxidative stress). Genes negatively regulated (1):
CTT1

Northern blot - wt vs TF mutant (indirect evidence; Nakazawa 2018, PMID 29607878). Strain MCY3605. Condition: synthetic  medium containing uracil with  0.3 mM H2O2 for 30 min. Genes regulated, sign not stated (1):
CTT1

lacZ - wt vs TF mutant (indirect evidence; Chang 2018, PMID 29982432). Strain BY4741. Condition: complete synthetic medium lacking uracil at 30.C. Genes negatively regulated (1):
YCT1

lacZ - wt vs TF mutant (indirect evidence; Chang 2018, PMID 29982432). Strain BY4741. Condition: YPD+ 100 microM cadmium for 2 h. Genes negatively regulated (1):
YCT1

RT-PCR - wt vs TF mutant (indirect evidence; Vamvakas 2019, PMID 30507007). Strain W303-1A. Condition: complete synthetic medium at 30.C,  6% v/v alcohol, aerobic growth. Genes regulated, sign not stated (4):
HXK1, ELO1, ALD4, TDH1

RT-PCR - wt vs TF mutant (indirect evidence; Steidle 2020, PMID 31848224). Strain BY4741. Condition: YPD medium. Genes negatively regulated (1):
CTT1

RT-PCR - wt vs TF mutant (indirect evidence; Steidle 2020, PMID 31848224). Strain BY4741. Condition: YPD medium treated with 2 and 5 mm hydrogen peroxide for 3 h. Genes negatively regulated (1):
CTT1

BETA-galactosidase activity WT vs. TF double mutant + plasmid with promoter sequence (indirect evidence; Bai 2020, PMID 32804965). Strain BY4741. Condition: YNB (-ura) + 0.7M NaCl (1 hour after exposure). Genes positively regulated (3):
HSP12, RTC3, DAK1

BETA-galactosidase activity WT vs. TF quadruple mutant + plasmid with promoter sequence (indirect evidence; Bai 2020, PMID 32804965). Strain SP1. Condition: YNB (-ura) + 0.7M NaCl (1 hour after exposure). Genes positively regulated (3):
HSP12, RTC3, DAK1

BETA-galactosidase activity WT vs. TF triple mutant + plasmid with promoter sequence (indirect evidence; Bai 2020, PMID 32804965). Strain BY4741. Condition: YNB (-ura) + 0.7M NaCl (1 hour after exposure). Genes positively regulated (3):
HSP12, RTC3, DAK1

RT-PCR - wt vs. TF double mutant (indirect evidence; Bai 2020, PMID 32804965). Strain BY4741. Condition: YPD + 0,7M NaCl (1 hour after exposure). Genes positively regulated (4):
HSP12, RTC3, DAK1, ALD3

RT-PCR - wt vs. TF quadruple mutant (indirect evidence; Bai 2020, PMID 32804965). Strain SP1. Condition: YPD + 0,7M NaCl (1 hour after exposure). Genes positively regulated (1):
HSP12

RT-PCR - wt vs. TF quadruple mutant (indirect evidence; Bai 2020, PMID 32804965). Strain BY4741. Condition: YPD + 0,7M NaCl (1 hour after exposure). Genes positively regulated (3):
RTC3, DAK1, ALD3

RT-PCR - wt vs. TF triple mutant (indirect evidence; Bai 2020, PMID 32804965). Strain SP1. Condition: YPD + 0,7M NaCl (1 hour after exposure). Genes positively regulated (1):
RTC3

RT-PCR - wt vs. TF triple mutant (indirect evidence; Bai 2020, PMID 32804965). Strain BY4741. Condition: YPD + 0,7M NaCl (1 hour after exposure). Genes positively regulated (1):
DAK1

RT-PCR - wt vs. TF double mutant (indirect evidence; Bai 2020, PMID 32804965). Strain BY4741. Condition: YNB (-ura) + 0.7M NaCl (1 hour after exposure). Genes positively regulated (1):
ALD3

RT-PCR - wt vs. TF quadruple mutant (indirect evidence; Bai 2020, PMID 32804965). Strain SP1. Condition: YNB (-ura) + 0.7M NaCl (1 hour after exposure). Genes positively regulated (1):
ALD3

RT-PCR - wt vs TF mutant and western blot (indirect evidence; Walden 2020, PMID 33253187). Strain BY4741. Condition: YPD medium. Genes positively regulated (1):
GSY2

RT-PCR - wt vs TF mutant (indirect evidence; PMID 33402426). Strain BY4741. Condition: YPD medium. Genes positively regulated (1):
PNC1

Western blot - wt vs TF overexpression (indirect evidence; Mizuno 2021, PMID 34099851). Strain W303. Condition: synthetic defined media. Genes positively regulated (1):
ATG39

RT-PCR - wt vs TF mutant (indirect evidence; Mizuno 2021, PMID 34099851). Strain W303. Condition: treated with 3 microg/ml tunicamycin. Genes positively regulated (1):
ATG39

RT-PCR - wt vs TF overexpression (indirect evidence; Mizuno 2021, PMID 34099851). Strain W303. Condition: synthetic defined media. Genes positively regulated (1):
ATG39

RT-PCR - wt vs TF mutant and Western blot - WT vs TF Mutant (indirect evidence; Mizuno 2021, PMID 34099851). Strain W303. Condition: Nitrogen starvation. Genes positively regulated (1):
ATG39

RT-PCR - wt vs TF mutant and Western blot - WT vs TF Mutant (indirect evidence; Mizuno 2021, PMID 34099851). Strain W303. Condition: 6 mM dithiothreitol (DTT). Genes positively regulated (1):
ATG39

Western blot - wt vs TF mutant (indirect evidence; Mizuno 2021, PMID 34099851). Strain W303. Condition: treated with 3 microg/ml tunicamycin (TM) for 18 h. Genes positively regulated (1):
SEC63

flow cytometry - GFP fluorescence (indirect evidence; Delago 2021, PMID 34603220). Strain W303. Condition: exposed to different QSMs for 45 min (quorum-sensing molecule), Selective Complete medium (SC, -His). Genes positively regulated (1):
HSP12

RT-PCR - wt vs TF double mutant (indirect evidence; PMID 37479699). Strain BY4741. Condition: YPD 20% glucose medium (fermentation stationary phase). Genes positively regulated (3):
HSP12, CTT1, UGP1

RT-PCR - wt vs TF double mutant (indirect evidence; PMID 37615577). Strain YPH45 . Condition: YP Glycerol medium. Genes positively regulated (4):
TPS1, ATG20, ATG39, TSL1

RT-PCR - wt vs TF double mutant (indirect evidence; PMID 37940488). Strain BY4741. Condition: WHITE GRAPE medium stationary phase. Genes positively regulated (1):
SHY1

Western blot - wt vs TF double mutant (indirect evidence; PMID 38588806). Strain BY4741. Condition: SC medium. Genes positively regulated (1):
PNC1

Northern blot - wt vs TF overexpression (indirect evidence; Martínez-Pastor 1996, PMID 8641288). Strain S288c. Condition: S medium. Genes positively regulated (2):
LEU2, CTT1

lacZ - wt vs TF mutant (indirect evidence; Martínez-Pastor 1996, PMID 8641288). Strain S288c. Condition: 7% ethanol 20min. Genes positively regulated (2):
HSP12, DDR2

Northern blot - wt vs TF mutant (indirect evidence; Martínez-Pastor 1996, PMID 8641288). Strain S288c. Condition: S medium. Genes positively regulated (1):
HSP26

Northern blot - wt vs TF overexpression (indirect evidence; Schmitt 1996, PMID 8650168). Strain S288c. Condition: Methylmethane sulfonate stress. Genes positively regulated (3):
TPS2, HSP12, CTT1

Northern blot - wt vs TF overexpression (indirect evidence; Schmitt 1996, PMID 8650168). Strain S288c. Condition: YPD 20min 37ºC. Genes positively regulated (1):
DDR2

lacZ - wt vs TF mutant (indirect evidence; Parrou 1997, PMID 9202465). Strain S288c. Condition: 37ºC. Genes positively regulated (2):
TPS1, GSY2

CAT - wt vs TF mutant (indirect evidence; Inoue 1998, PMID 9446611). Strain S288c. Condition: 0,4M NaCl. Genes positively regulated (1):
GLO1

Proteomics - wt vs TF mutant (indirect evidence; Boy-Marcotte 1998, PMID 9495741). Strain W303. Condition: YNB medium. Genes positively regulated (12):
TKL2, TPS1, ARA1, GLK1, GPP2, SSA4, HXK1, SOD2, HSP104, PGM2, GDH3, SSA3

Northern blot - wt vs TF mutant (indirect evidence; Smith 1998, PMID 9649426). Strain S288c. Condition: SC medium; mid-log phase. Genes positively regulated (3):
GLC3, HSP12, YAK1

Microarray analysis - wt vs TF mutant (indirect evidence; Rep 2000, PMID 10722658). Strain S288c. Condition: YPD + 0,5M NaCl. Genes positively regulated (46):
TKL2, TPS1, ARA1, GLK1, GRX1, HBT1, FMP45, TPS2, TSA2, SPG3, EMI2, HSP31, CYC7, PHM8, RGI1, SPI1, BEM2, STF2, CTT1, YGR130C, SOL4, AIM17, SPS100, OM45, NNR2,
MCR1, UGP1, POM33, TFS1, GSY2, MSC1, DAK1, CYB2, GLO1, YMR090W, ALD3, ALD2, PAI3, SIP18, YGP1, PHM7, DDR2, GRE1, BDH2, PRX1, HSP26

Proteomics - wt vs TF mutant (indirect evidence; Hasan 2002, PMID 12100562). Strain YPH98. Condition: Oxidative stess; cells grown in YNB medium to exponential phase exposed to 0.5 mM H2O2 for 30 min. Genes positively regulated (37):
TKL2, TPS1, ARA1, ARO4, GLK1, GRX1, CDC48, PST2, HSP42, HSP78, TSA2, GPP2, ALD5, HSP12, PNC1, PIL1, CTT1, PUP2, PRE3, CPA2, UBA1, SBA1, UGP1, CCP1, HSP104,
AHP1, TFS1, HSP60, TSA1, PGM2, DDR48, PRE5, GOR1, OYE3, PEP4, LSP1, OLA1

Microarray analysis - wt vs TF mutant (indirect evidence; Cameroni 2004, PMID 15300954). Strain S288c. Condition: diauxic shift. Genes positively regulated (39):
VVS1, TRX3, DLD1, MDH3, NTH1, COX20, GLO2, PIB1, VPS73, PDX1, GPI1, POT1, BCY1, IRC24, GTT1, OPI3, SOD1, ATP7, GPT2, COX17, TMA10, GLO1, GAD1, ZWF1, MSK1,
COX5A, IDH1, HXT17, IMA2, CRS5, FUM1, HSP82, TPK2, YAT1, PKC1, SSA3, UGA2, MRX18, IMP21

Microarray analysis - wt vs TF mutant (indirect evidence; Lai 2005, PMID 15870279). Strain S288c. Condition: SSGal-TEA medium + anaerobiosis (0,19 generations). Genes negatively regulated (94):
FES1, YMC2, ICS2, BSD2, CIT2, FEN2, CPR4, YCR102C, SNF3, PAR32, GLT1, COX9, ILT1, ALT2, MRX16, CTA1, CAB1, DLD3, YEL023C, YAT2, PHM8, BUR6, YER186C, ADH4, ZRT1,
CUP2, YGL114W, GSC2, LST7, SNG1, NOP19, INM1, SMF2, LRP1, PEX28, MPC2, IMD2, QDR2, PRM5, CAB2, SYG1, HXT8, SNA3, UTR1, BAT2, GPM1, HOT13, NUP100, TOA2, NUP120,
RQT4, YKR075C, SHH4, IDP2, THI7, BOP2, CDA1, CTR3, YLR460C, PLB1, HXT2, YMR013W-A, FMS1, ARG80, YMR084W, YMR114C, SCS7, PRM1, MLS1, NCE103, HHT2, ATO2, ALG12, PEX11, RUP1,
DCI1, MCT1, SNC2, YOR389W, ATG5, SPP1, BEM3, YDC1, VMA13, PIN3, TPO3, SGE1, KTD1, ACH1, RCR1, QDR3, ZTA1, FMP23, LYS20

Microarray analysis - wt vs TF mutant (indirect evidence; Lai 2005, PMID 15870279). Strain S288c. Condition: SSGal-TEA medium + anaerobiosis (0,19 generations). Genes positively regulated (197):
CBP6, MRPL36, TPS1, MRPS9, MBA1, MRPS5, MRPL27, MAL32, PRD1, KCC4, SLM5, IMG1, IMG2, HO, YDL124W, DUN1, ERP3, MCD1, RSM10, MSS116, MRPL7, MHR1, OMS1, MRPL35, MRPS28,
BCS1, COI1, CYM1, RSM28, SLF1, HSP31, DSF1, AFG1, RML2, MXR1, RSM18, PIC2, PET117, RNR1, AIM10, AIM11, COX15, OXA1, FMP10, RPL22B, RPN12, MTO1, MRF1, MNP1, LEU1,
STF2, DPC29, ACB1, UFD1, TOM20, MRP13, SHY1, PHB1, CCM1, MRPS35, TIM13, MRPL9, SOL4, COQ6, MAL12, SBP1, ECM29, ECM12, GRE3, COX23, MRPL6, MTG2, FMC1, CDC6, ATP12,
TPK1, PAM16, PTK2, RSM26, MIA40, RSM22, MCR1, OCT1, RAD27, APE1, YKR005C, MRPL20, MHT1, COX17, MLO50, CDC45, MAS1, YLR177W, MSS51, CQD2, GSY2, DCS1, GUF1, MRPL15, SPH1,
NAM2, INA1, MRPL4, TSL1, ALO1, DAK1, AIM32, AMD1, RCF1, YML6, ERV25, AIM34, PLB2, MRPL3, CTF18, YMR090W, AIM36, MRPS8, ALD3, SPT21, MRPS17, MRPL24, YMR196W, CIK1, TOM40,
PPA2, HER2, ATP11, RFA2, MRPS18, TOS6, GOR1, TOF1, MRPL17, BNI4, MRPL19, MRPL22, CUZ1, NAM9, MRP35, TOM70, POL1, SWS2, TIM23, ATP23, EGO4, MRPS12, MRX15, COQ2, MAN2,
IZH4, COQ3, MSH2, MSE1, IFM1, CSI2, PET127, HSP10, TOM6, CDC21, ECM3, PET123, DCS2, HEM15, GAC1, TUF1, MGE1, RDL2, YPK9, VTS1, KEL3, YPL245W, POC4, TBF1, HHO1,
MSY1, RPS9A, MET12, CIP1, MRPS16, RLF2, MRPL51, RPN7, ALE2, TOM5, GPH1, MRP2, GDB1, MRP21, MRPL16, COQ1, FUR4, TCM62, RFS1, POL30, MRPL8, COA3

Microarray analysis - wt vs TF mutant (indirect evidence; Lai 2005, PMID 15870279). Strain S288c. Condition: SSGal-TEA medium + anaerobiosis (0,08 generations). Genes negatively regulated (55):
PGI1, CHA1, SNM1, RBA50, IRC4, HEM14, MET6, VFA1, MDJ1, MET10, OLE1, YGL039W, BTN2, ZPR1, OYE2, MET30, DOT5, MET3, TAH11, MET5, MAE1, MET14, VPS1, BAS1, SSA2,
YLR179C, CPR6, HSP60, CTS1, DUS3, SOK2, CCS1, HSC82, LAP3, DMA2, APJ1, YDJ1, SIS1, LST8, SMC5, HMS1, SLP1, HSP82, SSO1, CET1, PRP46, MRP51, INA17, CAM1, MRX11,
TAF3, AIM45, CSR2, CSA1, NRG2

Microarray analysis - wt vs TF mutant (indirect evidence; Lai 2005, PMID 15870279). Strain S288c. Condition: SSGal-TEA medium + anaerobiosis (0,08 generations). Genes positively regulated (87):
YBR284W, MAL31, HXT15, YCX1, RPS16B, MRK1, OSH2, RPS11A, VPS54, TPS2, CBS2, SVF1, MRP20, GRX2, EMI2, HXT13, GTT3, GLC3, RGI1, UBP9, GSY1, IGD1, CDC55, CDC20, CTT1,
GTF1, YGR127W, MAL11, RIM4, AIM17, GIC1, RTC3, MSR1, SBE22, TMA108, RCI37, FIS1, YAK1, YJL132W, TPH3, YJR096W, HXT16, GPX1, GLG1, AIM29, DAD2, TGL4, YLR152C, SYM1, ECM38,
YLR345W, CST9, CYB2, SUR7, RPS18B, PPZ1, PET111, YMR315W, NRD1, YCK2, SAL1, YNL011C, HXT17, BRX1, MTR10, GLN4, YOR292C, GDS1, NDD1, NUD1, THI21, RPL36B, RTT10, CDC60, GIP3,
NOG1, BTS1, ARL3, NOP4, SWI1, TFC8, RPA135, NCA2, HOI1, YBL029C-A, RPS11B, GIP2

Microarray analysis - wt vs TF mutant (indirect evidence; Lai 2005, PMID 15870279). Strain S288c. Condition: SSGal-TEA medium + anaerobiosis (2 generations). Genes negatively regulated (96):
THI13, HBT1, TIM22, UBP1, YDL057W, KNH1, BAP3, HEM12, VMS1, UBC5, FMP16, AFR1, CPR1, CCC2, UBC8, FAA2, HVG1, YER039C-A, SNZ3, THI5, AGX1, HSP12, POX1, PYC1, NQM1,
PDC6, THI4, ECL1, MPC3, GND2, ARN1, YHR033W, CUP1-1, CUP1-2, HXT5, PEX18, VTH1, VTH2, NCA3, TES1, THI11, PIR3, CWP2, UTH1, TFA2, PCK1, FRE6, UBI4, EMP46, AHP1,
ECI1, EXG1, AAC1, FET3, SHH3, SIP18, CTL1, SPG5, GSR1, SNZ2, THI12, YTP1, SPS19, PBI2, HEF3, IDP3, SHR5, ZEO1, DDR2, PIN2, PDR10, RDR1, PBI1, YAR1, NSL1,
GRE1, GUP2, TCO89, PRM4, PPT2, EEB1, YPR015C, TIP41, HDA3, HPA2, GDH3, CYC3, CDC19, YAT1, SSA3, MOH1, YRO2, TIP1, HSP26, SDH9, YER053C-A

Microarray analysis - wt vs TF mutant (indirect evidence; Lai 2005, PMID 15870279). Strain S288c. Condition: SSGal-TEA medium + anaerobiosis (0,04 generations). Genes positively regulated (32):
NHP2, TSR1, MKC7, FRS2, PRP43, PNC1, UTP22, UTP8, NSR1, RBG2, PRS3, SPC97, ALB1, OAC1, HAP4, MRT4, RPS28B, FKS1, ELO3, YPK2, MPF1, AAH1, RPC19, PFK27, RAS1,
RPB8, RPA43, MDL2, YPL264C, PUS1, MRD1, URA7

Microarray analysis - wt vs TF mutant (indirect evidence; Horan 2006, PMID 16710843). Strain W303-1B. Condition: Cells harvested 60 min after treatment with 3 mM NO donor (Z)-1-[2-(2-aminoethyl)-N-(2-ammonioethyl) aminodiazen-1-ium-1,2-diolate (DETA NONOate). Genes positively regulated (37):
MAL32, LEU2, GPM2, NTH1, TPS2, VTC5, TSA2, HSP31, FRD1, RGI1, GPG1, SOL4, YHK8, RTC3, GSH1, ANB1, KTR2, GTT2, YLL056C, TFS1, CIS1, YML131W, TSL1, HUG1, YMR090W,
DDR48, PAI3, GOR1, EGO4, YNR064C, MAN2, HPF1, YOL057W, CMR3, FLR1, AAC3, GIP2

Microarray analysis - wt vs TF mutant (indirect evidence; Eastmond 2006, PMID 16926161). Strain W303-1A. Condition: Cells grown in YPAD at 30.C to mid-log phase (A600 of 0.5) submitted to heat-shock (37.C, 15 min). Genes positively regulated (442):
SEO1, YBR090C, TKL2, YBR137W, ATG42, SSE2, NPL4, UMP1, PCH2, DER1, MET8, SDS24, THI2, VVS1, YBR284W, HAB1, SUL1, HMLALPHA1, CHA1, PRD1, SPS22, MGR1, YCL042W, GLK1, RRT12,
TVS1, FUB1, YCR099C, HBT1, FMP45, GDH2, PRR2, YDL199C, NUS1, UGX2, STF1, YDL124W, HEM25, YDL114W, TMA17, PHO2, UBX3, NDE2, YDL057W, MRX9, DIA3, GPM2, NTH1, MLG1, GCV1,
ATG31, RAD28, TGL2, UBC5, RRG1, FMP16, UBC13, HSP42, COQ4, AHA1, ADR1, SPR28, GTB1, YDR222W, COX20, FMN1, YDR248C, HSP78, SWM1, ZIP1, SWA2, UBX5, GGA1, SEM1, PHO92,
ARO10, RPT3, DIT1, PDR15, YDR476C, LPP1, GMC1, SLF1, EUG1, HLR1, IRC4, CYC7, UTR5, MMS21, UBC8, GLC3, FMP52, ZRG8, ACA1, CEM1, GPP2, YER079W, SSA4, AVT6, MAG1,
DDI1, SPI1, GCG1, DMC1, YFL067W, AAD6, DAK2, OTU1, LAM5, YFL040W, HAC1, CAK1, MDJ1, HSP12, YFL012W, YPI1, PES4, ULI1, KEG1, RPN12, HXK1, YPS5, VEL1, RMR1, PDE1,
DOC1, YGL230C, POX1, STR3, ATG1, RCK1, AMS1, CWC23, SCS3, GPG1, ARO5, VPS73, NBP35, PYC1, PRM8, ALG13, PNC1, STF2, UGA1, GSC2, NQM1, UFD1, FMP48, GID10, PDC6,
CTT1, BTN2, GTO1, LSC2, SOL4, COQ6, GND2, HUA1, ERV29, MUP3, ECM29, RIM4, SPO11, AIM17, YHL012W, SOD2, VPS29, YSC84, DOG2, SAE3, RTC3, HXT5, GRE3, YHR112C, ARO9,
YHR138C, YHR140W, LIN1, REC104, PEX18, CRG1, SDP1, YIL108W, XBP1, SGA1, SPO22, HOP1, RNR3, PRM2, YKE4, YIL014C-A, PDR11, DAL4, YPS6, IMA4, HXT9, IMA5, CPS1, SET2, TPK1,
FMP33, INO1, ROQ1, NCA3, MEF2, BBC1, MHO1, LSM8, TAH11, BNA2, YJR079W, JSN1, YJR096W, ECM27, LIH1, JHD2, DAN4, THI11, HXT16, SOR1, MCH2, MCD4, PIR3, SSH4, YKL107W,
APE1, YKL091C, PUT3, FOX2, FPT1, PLN1, ECM4, MTD1, PCK1, GEX2, HSU1, JLP1, UBI4, HSP104, KNS1, SPO75, YLR030W, OSW2, PER33, XYL2, EMP46, LCL2, YLR125W, YLR126C, GID11,
RNH203, SHH4, TFS1, PBA1, HMX1, HRD3, CPR6, EST1, TOP3, SYM1, BOP2, ECI1, CDA1, PEX30, TMA10, YLR345W, ATG33, REH1, ATG17, CAR2, GMC2, NBP1, ERO1, MSC1, TSL1,
CMP2, CYB2, PRM6, CAT2, SPO20, FMS1, YET2, UBX4, YMR085W, YMR090W, CTF13, SNO1, SNZ1, HFD1, SHH3, ADE17, REC114, RIM11, RIM13, ALD3, ALD2, DDR48, PAI3, SIP18, CTL1,
ADD37, YMR187C, GCV2, SPG5, YMR196W, RAD14, SCJ1, GAD1, YMR262W, URA10, BUL1, CAT8, UBP15, YMR315W, DDI2, SNZ2, BXI1, HCH1, MET2, GOR1, YTP1, YNL234W, SPS19, SLZ1, YNL194C,
CUZ1, YNL146W, MLS1, APP1, YNL092W, MTQ1, NCE103, PBI2, SIS1, LST8, ATO2, YNR068C, BSC5, BDS1, YOL163W, YOL162W, GRE2, YOL131W, RRI2, PHM7, ATG19, IRA2, SDH5, MAM3, THI20,
RRT8, PRE6, SIL1, HRD1, SGT2, YOR008C-A, ROD1, HSP10, STI1, GLO4, TMC1, LPL1, CRC1, GCY1, BAG7, PNS1, GSP2, SPR1, MPD1, YOR289W, FAA1, PMT3, KRE5, PYK2, CIN1,
ALD4, FIT2, PHR1, YOR387C, MDL2, VIK1, YPL247C, HSP82, USV1, GRE1, FMP40, CSM4, DAP1, RNY1, DBP1, YPL113C, GDE1, LEE1, SRL4, SMA1, ECM23, CIT3, PDH1, YPR015C, ATH1,
CSR2, YPR078C, GRS2, SUE1, PIN3, GPH1, HPA2, PRM9, FLO1, ECM21, SCS22, ATG8, SSA3, PRX1, MOH1, UGA2, GIP1, ZTA1, FMP23, REG2, RFS1, YBR053C, YRO2, YBR062C, HSP26,
ECM8, YBR085C-A, SIP4, SMC3, JEM1, YJL068C, MPM1, PEP8, SDH9, MHP1, IRC18, BET4, YPL276W, YBR219C, GIP2, YOL038C-A, ALD1

Microarray analysis - wt vs TF mutant (indirect evidence; Capaldi 2008, PMID 18931682). Strain S288c. Condition: YPD medium + 0,4M KCl (salt stress). Genes negatively regulated (155):
PHO3, YMC2, ENP1, PHO89, KRR1, PWP2, RSA4, HO, NOP6, NHP2, NRP1, SAS10, NOP14, SYO1, BSC1, NOP1, MAK21, RRP8, ARX1, TRM1, TRM82, BFR2, UTP4, ESF1, HPT1,
UTP6, PUF6, GLY1, FCY2, ALD5, NSA2, LCP5, RPS26B, RPL22B, ROK1, DBP3, YGR035C, YGR079W, NOP7, UTP8, ENP2, NSR1, ATF2, SDA1, EFG1, PXR1, UPA1, CIC1, SSF1, IPI1,
IMP3, NMD3, RIX1, PHO12, AIM20, RRT14, BMT5, UTP25, FAF1, ACO2, RPA34, ALB1, UTP10, LIA1, JJJ3, HMS2, EBP2, RPS27A, RPC25, LTV1, KTI12, UTP11, RRP14, DHR2, PHD1,
MRT4, TRM2, RPF2, RIX7, DRS1, NOC3, RLP24, BMT6, FYV7, DIP2, CBF5, PWP1, NOP56, FRE1, RSA3, UTP13, DBP9, YLR363W-A, UTP21, INA1, TSR2, PHO84, UTP14, BUD22, ERB1,
ECM16, RRB1, MMT1, RPL36A, RRP5, KRI1, RPA49, PPN2, IPI3, NOP13, YNL162W-A, MFA2, AAH1, KRE33, RPC19, NOP15, TCB2, IMP4, NOP2, RLP7, NOG2, ESF2, PPM2, TRM11, ZEO1,
REX4, BRX1, RCL1, UTP23, RKI1, PNO1, NOC2, RRP36, RRS1, YOR309C, NOP58, RPA43, RPA190, NIP7, NAN1, NOG1, NOP4, RRP12, RPA135, MRD1, NOC4, MAK16, PHO11, TOD6, URA7,
YBL028C, UTP20, UTP18, MTR4, HCA4

Microarray analysis - wt vs TF mutant (indirect evidence; Capaldi 2008, PMID 18931682). Strain S288c. Condition: YPD medium containing 0,8M glucose (glucose "osmotic" stress). Genes positively regulated (72):
YBR116C, TKL2, TPS1, GLK1, HBT1, FMP45, RTN2, YDL124W, DIA3, GPD1, NTH1, CPP3, TPS2, HSP42, EMI2, STL1, CYC7, PIC2, GPP2, SPI1, HSP12, PNC1, STF2, NQM1, FMP48,
CTT1, MPC3, SOL4, AIM17, YHR033W, RTC3, HXT5, GRE3, SPS100, PRM10, YJL107C, NNR2, CWP1, MSN4, NFG1, GID11, TFS1, HMX1, SYM1, YLR252W, DCS1, MSC1, TSL1, DAK1, CYB2,
MSN2, YMR090W, PGM2, ALD3, YMR173W-A, YMR196W, GAD1, HOR7, YNL195C, YNL194C, YGP1, YNR014W, GRE2, PHM7, DDR2, PNS1, DCS2, PUT4, IRC15, BDH2, HSP26, YBR085C-A

Microarray analysis - wt vs TF mutant (indirect evidence; Capaldi 2008, PMID 18931682). Strain S288c. Condition: YPD medium + 0,4M KCl (salt stress). Genes positively regulated (154):
RTC2, ARA1, SSE2, YPC1, SDS24, OM14, HAB1, YCL041C, KIN82, PRR2, YDL199C, STF1, TMA17, NDE2, GPM2, MLG1, FMP16, HXT6, GGA1, IAT4, PDR15, PPZ2, TSA2, GRX2, HSP31,
YEL073C, GLC3, PHM8, RGI1, YER079W, SSA4, YER121W, AGX1, GSY1, IGD1, HXK1, YGL258W-A, ARI1, GPG1, UGA1, GID10, ROM1, PIL1, YGR127W, XKS1, MGA1, GND2, VMR1, SOD2, YSC84,
PAL2, ARO9, YHR138C, YHR140W, POT1, GUT2, OM45, SDP1, COX5B, XBP1, SGA1, AIM19, YPS6, TPK1, YJL163C, FMP33, ROQ1, IRC9, YAK1, MHO1, YJR096W, YJR115W, PIR3, MCR1, APE1,
MBR1, YKL091C, SFK1, AIM26, UGP1, GPX1, FMP46, GLG1, HSP104, POM33, AHP1, YLR152C, YLR177W, GSY2, BOP2, YLR311C, ATG39, TMA10, YLR345W, GLO1, EIS1, ISF1, SPG4, DDR48, SIP18,
YMR181C, YMR206W, GTO3, URA10, TDA1, SNO4, ERR3, GOR1, YTP1, YNL234W, NNR1, YNL134C, YPT53, YNL092W, PBI2, CIT1, ATO2, SOL1, EGO4, YOL153C, MDH2, RRT8, GCY1, BAG7, GAC1,
YOR186W, TPO4, YOR289W, PYK2, ALD4, HSP33, HSP32, YPL247C, USV1, GRE1, FMP40, UIP4, PEP4, LSP1, ATH1, NCE102, SUE1, GPH1, GDB1, BDH1, FUN19, PRX1, MOH1, RRT1, ACH1,
ZTA1, RFS1, UBX6, GIP2

Microarray analysis - wt vs TF mutant (indirect evidence; Kelley 2009, PMID 19503593). Strain BY4741. Condition: YPD 30.C from 0.1 mM H2O2 to 0.4 mM H2O2. Genes positively regulated (62):
LYS2, VVS1, HSP30, TRX3, GPM2, NTH1, PST2, VTC5, HSP42, TSA2, IZH1, HSP31, FRD1, PHM8, GPP2, SHC1, SSA4, HSP12, HXK1, GPG1, PYC1, OLE1, STF2, NQM1, PIL1,
TRX2, ARN1, RNR3, FIS1, GTT1, YPS6, GSH1, OPI3, YJR096W, CPA2, NNR2, APE1, MRS4, ECM4, GTT2, UBI4, AHP1, TFS1, ECM38, YML131W, HUG1, YMR090W, DDR48, GOR1, NNR1,
YNL146W, YNL134C, IDH1, NCE103, YOL150C, DDR2, PBI1, PEP4, GDH3, PRX1, FLR1, HSP26

Microarray analysis - wt vs TF mutant (indirect evidence; Hazelwood 2009, PMID 19734328). Strain IMZ066. Condition: Carbon-limiting (25 g/L glucose, 5 g/L (NH4)2SO4, 3 KH2PO4, 0.5 g/L MgSO4.7H2O, 0.0045 g/L ZnSO4.7H2O). Genes negatively regulated (53):
PHO5, PHO89, FUS1, CSM1, GIT1, CDC34, TMN2, DON1, ESF1, URA3, HVG1, FRS2, LOC1, ANK1, CWC23, YGL039W, AGA2, TPO2, WSC4, DSN1, ELO1, INO1, NCA3, URA1, CNB1,
GFA1, FPT1, YLR126C, STE23, PHO84, ERG29, MLO1, DIA1, BCL1, ALG12, PSF3, RIB4, ZEO1, PLB3, YVC1, PDR5, YOR385W, THI21, MF(ALPHA)1, YPR063C, SCD6, KRE6, MIX23, PIN4, YRO2,
MRX18, ARP4, GYP6

Microarray analysis - wt vs TF mutant (indirect evidence; Hazelwood 2009, PMID 19734328). Strain IMZ066. Condition: Nitrogen-limiting (45 g/L glucose, 1 g/L (NH4)2SO4, 5.3 g/L K2SO4, 3 KH2PO4, 0.5 g/L MgSO4.7H2O, 0.0045 g/L ZnSO4.7H2O). Genes positively regulated (141):
YSA1, TPS1, RTC2, UBS1, YPC1, DER1, MAL32, GRX1, CTR86, HMRA1, COS7, YPD1, YDL124W, SRP14, NUR1, BRE1, GPM2, NTH1, MAF1, DAD1, FMP16, TPS2, SAC6, CAB5, MRPL7,
GLO2, YSP2, RGA2, IAT4, RPN9, SPG3, EMI1, GRX2, EMI2, VMA8, GLC3, MNN1, RPN3, PIC2, RGI1, YER079W, GLC7, HSP12, GSY1, PMR1, GPG1, SPC105, ERV14, SCW11, STF2,
YGR111W, YGR130C, YGR137W, CYS4, MVB12, TRX2, SOL4, MAL11, AIM17, OTU2, STE12, MET18, RPI1, FYV10, AIM19, SEC28, YIL059C, PIG2, APQ12, IRC9, YAK1, YJL017W, PRE3, SUI2, MHO1,
PEX39, STE18, YJR096W, ILM1, NNR2, MCR1, SDH3, LAC1, DAL80, SPC34, TFA2, YCT1, LDB18, HSP104, NYV1, TFS1, YLR202C, YLR252W, PUT7, YLR297W, CTR3, TSL1, EIS1, MSN2, YMR090W,
PGM2, DDR48, COX7, TPS3, PRM15, FIG4, GOR1, ATX1, NNR1, RPL9B, YIP3, SOL1, MDM20, RRT8, TMC1, OST2, DCS2, GAC1, AIM41, YOR289W, CHP1, UIP4, SWI1, NCR1, LSP1,
ATP20, YOP1, TFB4, GPH1, BDH2, NUP170, ATG8, PRX1, MOH1, UGA2, HHT1, RPL4A, UBP14, NRG2, HSP26, RFC5

Microarray analysis - wt vs TF mutant (indirect evidence; Hazelwood 2009, PMID 19734328). Strain IMZ066. Condition: Nitrogen-limiting (45 g/L glucose, 1 g/L (NH4)2SO4, 5.3 g/L K2SO4, 3 KH2PO4, 0.5 g/L MgSO4.7H2O, 0.0045 g/L ZnSO4.7H2O). Genes negatively regulated (54):
CKS1, STP22, YIH1, SEC31, ARO1, TRP4, RPP2B, NPL3, URA3, EDC3, HAC1, WWM1, YFR018C, PHO4, SCS3, PUS2, SDS23, TPO2, YCH1, SNF6, NIT1, SGA1, GPP1, NCA3, SPC1,
LOT5, MAE1, YSR3, FLO10, SSA2, SPT8, YLR179C, NCW2, THI7, YLR280C, RPP0, HMG1, LCB1, YMR317W, NRD1, ZWF1, YOL162W, LPX1, FSF1, RPS12, CAR1, OPY2, CDC19, RBG1, RCR1,
PRY1, PRY3, DLS1, SNR17B

Microarray analysis - wt vs TF mutant (indirect evidence; Hazelwood 2009, PMID 19734328). Strain IMZ066. Condition: Carbon-limiting (25 g/L glucose, 5 g/L (NH4)2SO4, 3 KH2PO4, 0.5 g/L MgSO4.7H2O, 0.0045 g/L ZnSO4.7H2O). Genes positively regulated (51):
MIC12, SUL1, MAL31, MAL32, GLK1, MRK1, YDL009C, NTH1, IAT4, ADA2, TSA2, GRX2, EMI2, GLC3, TIR1, PIC2, RGI1, YER079W, AGX1, GSY1, STF2, MAL11, AIM17, MHO1, NNR2,
FMP46, RPS22B, TSL1, MSN2, ISF1, YMR090W, PGM2, DDR48, YMR196W, YMR206W, GOR1, MPF1, AQR1, SOL1, DCS2, GAC1, TPO4, DIP5, MEP3, GPH1, GDB1, OPT2, PRX1, EDS1, BAP2,
RPR1

Microarray analysis - WT vs TF Deletion (indirect evidence; Reimand 2010, PMID 20385592). Strain BY4741; S288C; R1158. Condition: Standard YPD conditions Dataset ewxtracted from The Longhorn Array Database (LAD). Transcription factor gene deletion. Genes negatively regulated (44):
PHO5, PHO89, SRD1, OCA4, PHM6, PFU1, IZH1, AFG3, PET117, CHD1, YFL051C, ZRT1, YGL138C, VPS45, YGR073C, CCM1, CBP2, NEL1, MED6, RTC3, YPT35, BMT5, SWI3, YJL015C, ISY1,
YJR114W, DID2, PRP16, FLO10, RRT7, TOP3, TAF13, TAF11, NOG2, IZH4, IZH2, YOR289W, APL5, MRX11, GEM1, CMC2, TIM54, YJL043W, YGR109W-B

Microarray analysis - WT vs TF Deletion (indirect evidence; Reimand 2010, PMID 20385592). Strain BY4741; S288C; R1158. Condition: Standard YPD conditions Dataset ewxtracted from The Longhorn Array Database (LAD). Transcription factor gene deletion. Genes positively regulated (62):
YCR050C, PPH21, BMH2, RPN11, YFR006W, MTC3, MSC7, POT1, UBP7, BAT2, YKL136W, YNK1, MSN4, SPC42, SRL2, TOS4, CPR6, DCS1, CAR2, ERO1, GLO1, YMR027W, MSN2, MOT3, HFD1,
HSC82, DSK2, RFA2, PCL1, HCH1, NNR1, FKH2, YDJ1, SIS1, CIT1, PPG1, ARC35, YNR065C, YOL150C, MCH4, THI20, STI1, LPL1, CDC21, DIA2, CRC1, INP53, MCT1, DGA1, MUM3,
MBF1, PHR1, HSP82, GIP3, ALD6, SWI1, CTR1, RRP9, VPS4, YPR202W, SDH9, KAR2

Microarray analysis - wt vs TF mutant (indirect evidence; Casado 2011, PMID 21749328). Strain S288c. Condition: 10 min shift to pH=8. Genes positively regulated (93):
VPS15, TPS1, SSE2, MRC1, GLK1, BIK1, ACL1, FMP45, RTN2, MRK1, OSH2, NTH1, TPS2, HSP42, HSP78, HNT2, GGA1, FIT1, ICL1, PTC2, UBP9, IGD1, ATG18, HXK1, NSA1,
RAD6, STF2, YGR122W, HSV2, SOL4, TNA1, AIM17, LAG1, LAM4, RTC3, UBA4, ROF1, SUC2, YIL108W, SGN1, DJP1, YJL213W, HAL5, TPK1, YJL163C, ROQ1, YAK1, PAM16, TPH3, CYR1,
MHO1, YJR096W, VPS25, YJR149W, BUD2, UGP1, PRP40, GLG1, HSU1, SDH2, HSP104, YLR162W, YLR177W, TFS1, YLR225C, GSY2, MSC1, PGM2, STO1, YMR155W, ALD3, ALD2, GAD1, YMR262W, DYN3,
GOR1, TOF1, GCY1, DCS2, GAC1, HER1, TPO4, YPL247C, USV1, CQD1, GDB1, BDH2, CDC24, HOI1, ACH1, HTB2, CDS1, GIP2

Microarray analysis - wt vs TF mutant (indirect evidence; Casado 2011, PMID 21749328). Strain S288c. Condition: 30 min shift to pH=8. Genes negatively regulated (54):
IRA1, SEC31, GLT1, RPO21, NUM1, SSD1, TOM1, KAP123, CHC1, GCN1, MSB2, YHL037C, HXT5, PRP8, TAO3, TOR1, OXP1, STE6, FAS1, HSL1, DEF1, PHD1, MMP1, FRE1, STT4,
FKS1, FET3, NUP53, DML1, EGT2, DBP2, ACC1, AGA1, IRA2, NOP12, NOB1, PDR5, DED1, MYO2, SEC16, RQC2, UTP20, SRS2, YER160C, YER138C, YAR010C, YJR027W, YJR028W, YJR026W, YML045W,
YML040W, YJR029W, YMR046C, YMR051C
